MNXR112378: R08887

Reaction: CMP (MNXM1103302) + H(+) (MNXM1) + 1-carboxyvinyl carboxyphosphonate (MNXM2588) + phosphate (MNXM9) = CMP-5'-phosphonoformate (MNXM6220) + (2R)-3-phosphoglycerate (MNXM727604)
Mass and charge balanced.
Compounds:
- CMP (MNXM1103302; chebi:60377), C9H12N3O8P, charge -2, SMILES NC1=NC(=O)N([C@@H]2O[C@H](COP(=O)([O-])[O-])[C@@H](O)[C@H]2O)C=C1
- H(+) (MNXM1; mnx:PROTON), H, charge 1, SMILES [H+]
- 1-carboxyvinyl carboxyphosphonate (MNXM2588; chebi:57999), C4H2O7P, charge -3, SMILES C=C(OP(=O)([O-])C(=O)[O-])C(=O)[O-]
- phosphate (MNXM9; chebi:43474), HO4P, charge -2, SMILES [H]OP(=O)([O-])[O-]
- CMP-5'-phosphonoformate (MNXM6220; chebi:91255), C10H12N3O12P2, charge -3, SMILES NC1=NC(=O)N([C@@H]2O[C@H](COP(=O)([O-])OP(=O)([O-])C(=O)[O-])[C@@H](O)[C@H]2O)C=C1
- (2R)-3-phosphoglycerate (MNXM727604; chebi:58272), C3H4O7P, charge -3, SMILES O=C([O-])[C@H](O)COP(=O)([O-])[O-]

The same reaction in each source database:
- KEGG R08887: Phosphonoformyl-CMP + 3-Phospho-D-glycerate <=> 1-Carboxyvinyl carboxyphosphonate + CMP + Orthophosphate
- ModelSEED rxn15842 (R08887): 3-Phosphoglycerate + Phosphonoformyl-CMP = Phosphate + CMP + H+ + Carboxyphosphonoenolpyruvate
